Organism: Bifidobacterium longum subsp. infantis (strain ATCC 15697 / DSM 20088 / JCM 1222 / NCTC 11817 / S12)

Sub-pathway: UMP from uracil
Step 1 of 1: Uracil phosphoribosyltransferase, gene upp (Blon_2363), UniProt B7GNR5, EC 2.4.2.9
  UMP + diphosphate = 5-phospho-alpha-D-ribose 1-diphosphate + uracil [RHEA:13017]
  Cofactors: Mg(2+)
  Regulation: Allosterically activated by GTP.
  Evidence for the pathway: by sequence model

Pathway: UMP biosynthesis via salvage pathway (pyrimidine metabolism) in Bifidobacterium longum subsp. infantis (strain ATCC 15697 / DSM 20088 / JCM 1222 / NCTC 11817 / S12).
